Regulated operon: yulF
Organism: Bacillus subtilis 168
Source: DBTBS 4.1

Genes
Genes Synonyms Direction Genome position Function COG ID
yulF
+ 3196906..3197892 COG0673R

Operon evidence: Genome analysis; upstream and downstream genes are on the opposite strand
Reference: Oudega B, et al. (1997), Genbank Z93938

Promoters

No Data

Terminator

Terminator sequence Absolute position Position from stop codon Free energy [kcal/mol] Downstream of
AAAAATCCGCCCGCGTGCAAATGCCGCGGCGGATTTTTTATTAGACAA
     >>>>>>>>>>>>>    <<<<<<<<<<<
3197898..3197925
6..33
-21.0
yulF
